# EFCAB7
Organism: Homo sapiens
Identifier: A8K855
Protein name: EF-hand calcium-binding domain-containing protein 7

Regulation collected from pathway and interaction resources:
E2F4 (Transcription factor E2F4) regulates transcription of EFCAB7 [ENCODE-proximal, HTRIdb; PMID 17531812]
FOXP3 (Forkhead box protein P3) regulates transcription of EFCAB7 [HTRIdb; PMID 20554955]

Intercellular roles and location: intracellular